Vitamin B6 metabolism ( Vitamin B6 metabolism )

Organism: Homo sapiens
Source: INOH (Pathway Commons 12) IEV_0001509; GO: vitamin B6 metabolic process (GO:0042816)

Steps, following the curated links (steps without a link are placed after those that make their inputs):

Step 1: Phosphorylation reaction
ATP + Pyridoxine → ADP + Pyridoxine 5'-phosphate
Compartment: cell
Catalysed by: PDXK
Leads to: step 2

Step 2: Oxidation/reduction
O2 + Pyridoxine 5'-phosphate → H2O2 + Pyridoxal 5'-phosphate
Compartment: cell
Catalysed by: PNPO

Step 3: Oxidation/reduction
Pyridoxamine + H2O + O2 → H2O2 + NH3 + Pyridoxal
Compartment: cell
Catalysed by: PNPO
Leads to: step 5, step 6

Step 4: Oxidation/reduction
O2 + Pyridoxine → Pyridoxal + H2O2
Compartment: cell
Catalysed by: PNPO
Leads to: step 5, step 6

Step 5: Oxidation/reduction
H2O + Pyridoxal + O2 → H2O2 + 4-Pyridoxic acid
Compartment: cell
Catalysed by: AOX1

Step 6: Phosphorylation reaction
ATP + Pyridoxal → ADP + Pyridoxal 5'-phosphate
Compartment: cell
Catalysed by: PDXK

Step 7: Phosphorylation reaction
ATP + Pyridoxamine → ADP + Pyridoxamine 5'-phosphate
Compartment: cell
Catalysed by: PDXK
Leads to: step 8

Step 8: Oxidation/reduction
H2O + Pyridoxamine 5'-phosphate + O2 → H2O2 + NH3 + Pyridoxal 5'-phosphate
Compartment: cell
Catalysed by: PNPO

Step 9: Transference
O-Phospho-4-hydroxy-L-threonine + 2-Oxo-glutaric acid → 2-Oxo-3-hydroxy-4-phospho-butanoic acid + L-Glutamic acid
Compartment: cell
Catalysed by: PSAT1
Where:
  O-Phospho-4-hydroxy-L-threonine = 4-(phosphonooxy)-L-threonine
  2-Oxo-3-hydroxy-4-phospho-butanoic acid = (R)-3-hydroxy-2-oxo-4-phosphonooxybutanoic acid

Members (4): AOX1, PDXK, PNPO, PSAT1